Pathway figure: Antibody–Drug Conjugates for Cancer Therapy
Paper: Antibody–Drug Conjugates for Cancer Therapy. Umbreen Hafeez, et al. Molecules. 2020 Oct;25(20):4764. PMC7587605, F3
Text mining of the figure suggests these Homo sapiens genes: AZIN2, PLK1

Caption: Mechanism of resistance: (A) impaired binding of the ADC to the target antigen by antigen downregulation, loss of antigen expression or mutations in the antigen; (B) defects in the internalization pathway and reduced cell surface trafficking; (C) impaired degradation of ADCs in lysosomes due to reduced lysosomal proteolytic or acidification function or loss of lysosomal transporter expression inhibiting the release of cytotoxic payload lysosomes to the cytoplasm; (D) cytoplasmic factors, e.g., aberrant polo-like kinase 1 activity preventing mitotic arrest or due to defective cyclin B1 induction; (E) the overexpression of drug efflux transporters; (F) dysregulation in the apoptotic pathway through the deficient activity of proapoptotic proteins Bak and Bax or the overexpression of antiapoptotic proteins BCl-2 and Bcl-x.
